Target: CDC23
Organism: Homo sapiens
Identifier: Q9UJX2
Protein name: Cell division cycle protein 23 homolog

Regulation collected from pathway and interaction resources:
1. CDC16 (Cell division cycle protein 16 homolog) activates CDC23 [CancerCellMap, HINT, HPRD, NetPath, Wang; PMID 10500174, 26083744, 26496610, 27120157, 27259151, 27509861, 27522463, 31455778, 32307883, 33789095, 33961781, 35271311, 37735619, 10318877]
2. ANAPC13 (Anaphase-promoting complex subunit 13) activates CDC23 [HINT, HuRI, IntAct, Wang; PMID 26083744, 26496610, 27120157, 27259151, 27509861, 27522463, 31455778, 32307883, 33789095, 33961781, 35271311, 37735619, 32296183]
3. ANAPC5 (Anaphase-promoting complex subunit 5) activates CDC23 [CancerCellMap, HINT, NetPath, Wang; PMID 10500174, 26083744, 26496610, 27120157, 27259151, 27509861, 27522463, 31455778, 32307883, 33789095, 33961781, 35271311, 37735619]
4. ANAPC1 (Anaphase-promoting complex subunit 1) activates CDC23 [CancerCellMap, HINT, NetPath, Wang; PMID 10500174, 26083744, 26496610, 27120157, 27259151, 27509861, 27522463, 31455778, 32307883, 33789095, 35271311, 37735619]
5. CDK1 (Cyclin-dependent kinase 1) activates CDC23 [ACSN, HPRD, NetworKIN, PhosphoSite, SIGNOR, Wang, iPTMnet, phosphoELM; PMID 12124778, 15279786, 15917306, 17303408, 17660363, 18590585, 19652693, 7575488, 14657031, 17570479]
6. FBXO5 (F-box only protein 5) inhibits CDC23 [ACSN, HINT; PMID 15279786, 17303408, 17660363, 18590585, 7575488, 16921029, 23708001, 33961781, 35271311]
7. CDC20 (Cell division cycle protein 20 homolog) activates CDC23 [HINT, Wang; PMID 26496610, 27120157, 27509861, 27522463, 31455778, 32307883, 35271311]
8. CDC14A (Dual specificity protein phosphatase CDC14A) inhibits CDC23 [ACSN, Wang; PMID 15279786, 17303408, 17660363, 18590585, 20144767, 7575488]
9. CDC27 (Cell division cycle protein 27 homolog) activates CDC23 [CancerCellMap, HINT, NetPath, SPIKE, Wang; PMID 10500174, 16648845, 20360068, 26496610, 35271311, 17145710]
10. FZR1 (Fizzy-related protein homolog) activates CDC23 [CancerCellMap, HINT, NetPath, Wang; PMID 10500174, 26083744, 27259151, 33961781, 35271311, 37735619]
11. PLK1 (Serine/threonine-protein kinase PLK1) activates CDC23 [ACSN, HPRD, PhosphoNetworks, PhosphoSite, Wang, iPTMnet, phosphoELM; PMID 18931676, 19270156, 19622404, 19686080, 14657031]
12. ANAPC10 (Anaphase-promoting complex subunit 10) activates CDC23 [CancerCellMap, HINT, HPRD, NetPath, Wang; PMID 10500174, 26496610, 35271311, 10318877]
13. ANAPC2 (Anaphase-promoting complex subunit 2) activates CDC23 [CancerCellMap, HINT, NetPath, Wang; PMID 10500174, 26083744, 26496610, 35271311]
14. ANAPC4 (Anaphase-promoting complex subunit 4) activates CDC23 [CancerCellMap, HINT, NetPath, Wang; PMID 10500174, 26083744, 26496610, 35271311]
15. ANAPC7 (Anaphase-promoting complex subunit 7) activates CDC23 [HINT, NetPath, Wang; PMID 26496610, 35271311, 10500174]
16. CDC26 (Anaphase-promoting complex subunit CDC26) activates CDC23 [HINT, Wang; PMID 26496610, 33961781, 35271311]
17. CCNB1 (G2/mitotic-specific cyclin-B1) activates CDC23 [HINT, Wang; PMID 20080579, 22193957]
18. CCNA2+CDK2 complex inhibits CDC23 [SPIKE; PMID 11340163]
19. Signalling regulators without a cited paper, each activates CDC23: ADRM1, ANAPC11, CDC14B, CHP1, CHP2, HSPB1, IDE, PAAF1, POMP, PPP3CA, PPP3CB, PPP3CC, PPP3R1, PPP3R2, PSMA1, PSMA2, PSMA3, PSMA4, PSMA5, PSMA6, PSMA7, PSMA8, PSMB1, PSMB10, PSMB11, PSMB2, PSMB3, PSMB4, PSMB5, PSMB6, PSMB7, PSMB8, PSMB9, PSMC1, PSMC2, PSMC3, PSMC4, PSMC5, PSMC6, PSMD1, PSMD10, PSMD11, PSMD12, PSMD13, PSMD14, PSMD2, PSMD3, PSMD4, PSMD5, PSMD6, PSMD7, PSMD8, PSMD9, PSME1, PSME2, PSME3, PSME4, PSMF1, RAD23B, SEM1, SLC10A2, TRIP12, UBE3A, UBE3C, UBQLN1, UBR1, UBXN1, UCHL5 [Wang]
20. Signalling regulators without a cited paper, each inhibits CDC23: BUB3, CCNE1, CCNE2, CDK2, MAD2L1, MAD2L2 [Wang]
21. Phosphorylation at Thr562 by CDK1 [HPRD, PhosphoSite, phosphoELM]; PLK1 [HPRD, PhosphoSite, phosphoELM]
22. Phosphorylation at Thr565 by CDK1 [HPRD, PhosphoSite, SIGNOR, phosphoELM; PMID 14657031]; PLK1 [HPRD, PhosphoSite, phosphoELM]
23. Phosphorylation at Thr582 by CDK1 [HPRD, PhosphoSite, phosphoELM]
24. Binding partners, no direction known: BUB1B [HINT, Wang; PMID 26496610, 32707033, 33961781, 35271311]; CDC23 [CancerCellMap, HINT, NetPath; PMID 10500174, 26083744, 27120157, 27259151, 27509861, 27522463, 31455778, 32307883, 33789095, 37735619]; GORASP2 [HuRI, IntAct; PMID 25416956, 32296183]; IHO1 [HuRI, IntAct; PMID 25416956, 32296183]; KCTD6 [HuRI, IntAct; PMID 25416956, 32296183]; OPTN [HINT, IntAct; PMID 25910212, 21516116, 25416956]; RAD54B [HPRD, SPIKE; PMID 16189514]; RBPMS [HPRD, IntAct, SPIKE; PMID 16189514, 25416956, 16713569]; TSC22D4 [HPRD, HuRI, IntAct, SPIKE; PMID 16189514, 32296183, 16713569]; UBE2S [HINT, Wang; PMID 23708001, 25306918, 25306923]

Intercellular roles and location: intracellular
NetPath pathways: Transforming growth factor beta (TGF-beta) receptor